MNXR199802: reaction in the MetaNetX namespace

Reaction: malonyl-CoA + (10S)-10-methyl-3,5,9,11,15-pentahydroxyheptadec-6-enoyl-[SpnD polyketide synthase] + a holo [SpnE polyketide synthase] + 2 H(+) + NADPH = CO2 + (12S)-12-methyl-5,7,11,13,17-pentahydroxynonadec-2,8-dienoyl-[SpnE polyketide synthase] + a holo [SpnD polyketide synthase] + NADP(+) + CoA + H2O
Mass and charge balanced.
Compounds:
- malonyl-CoA (MNXM1106093; chebi:57384), C24H33N7O19P3S, charge -5, SMILES CC(C)(COP(=O)([O-])OP(=O)([O-])OC[C@H]1O[C@@H](N2C=NC3=C2N=CN=C3N)[C@H](O)[C@@H]1OP(=O)([O-])[O-])[C@@H](O)C(=O)NCCC(=O)NCCSC(=O)CC(=O)[O-]
- (10S)-10-methyl-3,5,9,11,15-pentahydroxyheptadec-6-enoyl-[SpnD polyketide synthase] (MNXM1562583; metacycM:10-methyl-3-5-9-11-15-pentahydroxyheptadec-6-enoyl-SpnD), C32H57N3O14PS*2, charge -1, SMILES [*]N[C@@H](COP(=O)([O-])OCC(C)(C)[C@@H](O)C(=O)NCCC(=O)NCCSC(=O)CC(O)CC(O)/C=C/CC(O)[C@@H](C)C(O)CCCC(O)CC)C([*])=O
- a holo [SpnE polyketide synthase] (MNXM1563131; metacycM:SpnE-PKS), C14H25N3O8PS*2, charge -1, SMILES [*]N[C@@H](COP(=O)([O-])OCC(C)(C)[C@@H](O)C(=O)NCCC(=O)NCCS)C([*])=O
- H(+) (MNXM1; mnx:PROTON), H, charge 1, SMILES [H+]
- NADPH (MNXM738702; chebi:57783), C21H26N7O17P3, charge -4, SMILES NC(=O)C1=CN([C@@H]2O[C@H](COP(=O)([O-])OP(=O)([O-])OC[C@H]3O[C@@H](N4C=NC5=C4N=CN=C5N)[C@H](OP(=O)([O-])[O-])[C@@H]3O)[C@@H](O)[C@H]2O)C=CC1
- CO2 (MNXM13; chebi:16526), CO2, charge 0, SMILES O=C=O
- (12S)-12-methyl-5,7,11,13,17-pentahydroxynonadec-2,8-dienoyl-[SpnE polyketide synthase] (MNXM1562585; metacycM:12-Methyl-pentahydroxynonadec-2-8-dienoyl-SpnE), C34H59N3O14PS*2, charge -1, SMILES [*]N[C@@H](COP(=O)([O-])OCC(C)(C)[C@@H](O)C(=O)NCCC(=O)NCCSC(=O)/C=C/CC(O)CC(O)/C=C/CC(O)[C@@H](C)C(O)CCCC(O)CC)C([*])=O
- a holo [SpnD polyketide synthase] (MNXM1563130; metacycM:SpnD-PKS), C14H25N3O8PS*2, charge -1, SMILES [*]N[C@@H](COP(=O)([O-])OCC(C)(C)[C@@H](O)C(=O)NCCC(=O)NCCS)C([*])=O
- NADP(+) (MNXM5; chebi:58349), C21H25N7O17P3, charge -3, SMILES NC(=O)C1=CC=C[N+]([C@@H]2O[C@H](COP(=O)([O-])OP(=O)([O-])OC[C@H]3O[C@@H](N4C=NC5=C4N=CN=C5N)[C@H](OP(=O)([O-])[O-])[C@@H]3O)[C@@H](O)[C@H]2O)=C1
- CoA (MNXM727276; chebi:57287), C21H32N7O16P3S, charge -4, SMILES CC(C)(COP(=O)([O-])OP(=O)([O-])OC[C@H]1O[C@@H](N2C=NC3=C2N=CN=C3N)[C@H](O)[C@@H]1OP(=O)([O-])[O-])[C@@H](O)C(=O)NCCC(=O)NCCS
- H2O (WATER; mnx:WATER), H2O, charge 0, SMILES [H]O[H]

The same reaction in each source database:
- MetaCyc RXN-23111: malonyl-CoA + (10S)-10-methyl-3,5,9,11,15-pentahydroxyheptadec-6-enoyl-[SpnD polyketide synthase] + a holo [SpnE polyketide synthase] + NADPH + 2 H+ => a holo [SpnD polyketide synthase] + (12S)-12-methyl-5,7,11,13,17-pentahydroxynonadec-2,8-dienoyl-[SpnE polyketide synthase] + coenzyme A + CO2 + H2O + NADP+
